OPRD1: innate immunity interactions
Curated in InnateDB. Organism: Homo sapiens.

- OPRD1 forms homo-oligomers (physical association). coimmunoprecipitation, epithelial cell, embryonic kidney cell line, PMID 11278447
- OPRD1 physically associates with ADRB2 (physical association). coimmunoprecipitation, epithelial cell, embryonic kidney cell line, PMID 11278447